Regulated entity: RAB1A
Type: protein
Organism: Homo sapiens
Identifier: P62820
Protein name: Ras-related protein Rab-1A

Curated causal relations that act on it:
1. C9orf72 (Guanine nucleotide exchange factor C9orf72) up-regulates the activity of RAB1A by binding.
  Evidence (PMID 27334615; Homo sapiens, HEK-293 cell): C9orf72 acts as an effector of Rab1a that recruits active Rab1a to theULK1 complex to promote translocation of the ULK1 complex to thephagophore during autophagy initiation
2. TRAPP III complex, TRAPPC2 variant (complex: TRAPPC11, TRAPPC6A, TRAPPC3, TRAPPC2, TRAPPC5, TRAPPC2L, TRAPPC8, TRAPPC1, TRAPPC12, TRAPPC4) up-regulates the activity of RAB1A as a GTPase-activating protein.
  Evidence (PMID 27066478; Homo sapiens): Transport protein particle (TRAPP; also known as trafficking protein particle), a multimeric guanine nucleotide-exchange factor for the yeast GTPase Ypt1 and its mammalian homologue, RAB1, regulates multiple membrane trafficking pathways. TRAPP complexes exist in three forms, each of which activates Ypt1 or RAB1 through a common core of subunits and regulates complex localization through distinct subunits. Whereas TRAPPI and TRAPPII tether coated vesicles during endoplasmic reticulum to Golgi and intra-Golgi traffic, respectively, TRAPPIII has recently been shown to be required for autophagy.
3. TRAPP III complex, TRAPPC2B variant (complex: TRAPPC2L, TRAPPC3, TRAPPC2B, TRAPPC11, TRAPPC4, TRAPPC8, TRAPPC1, TRAPPC12, TRAPPC5, TRAPPC6A) up-regulates the activity of RAB1A as a GTPase-activating protein.
  Evidence (PMID 27066478; Homo sapiens): Transport protein particle (TRAPP; also known as trafficking protein particle), a multimeric guanine nucleotide-exchange factor for the yeast GTPase Ypt1 and its mammalian homologue, RAB1, regulates multiple membrane trafficking pathways. TRAPP complexes exist in three forms, each of which activates Ypt1 or RAB1 through a common core of subunits and regulates complex localization through distinct subunits. Whereas TRAPPI and TRAPPII tether coated vesicles during endoplasmic reticulum to Golgi and intra-Golgi traffic, respectively, TRAPPIII has recently been shown to be required for autophagy.
4. MAP3K7 (Mitogen-activated protein kinase kinase kinase 7) up-regulates the activity of RAB1A by phosphorylation at Thr75 (AGQERFRtITSSYYR).
  Evidence (PMID 27482120; in vitro): TAK1 preferentially phosphorylates the inactive (GDP-bound) state of Rab1. Phosphorylation of Rab1 disrupts interaction with GDP dissociation inhibitor 1 (GDI1), but not guanine exchange factor (GEF) or GTPase-activating protein (GAP) enzymes, and is exclusive to membrane-localized Rab1, suggesting phosphorylation may stimulate Rab1 membrane association. Furthermore, we found phosphorylation of Rab1 at T75 to be essential for Rab1 function.
5. CDK1 (Cyclin-dependent kinase 1) down-regulates the activity of RAB1A by phosphorylation.
  Evidence (PMID 1902553; Homo sapiens, HeLa cell): We now present biochemical evidence for a mitosis-specific p34cdc2 phosphorylation of RablAp and Rab4p.We also show that the distribution of RablAp and Rab4p between cytosolic and membrane-bound forms is different in interphase and mitotic cells.